A drug group

## Class
Antibacterial
DG01710  beta-Lactam antibiotic
DG01713  Penicillin skeleton group
DG01480  Penicillin
DG01780  Extended spectrum penicillin

This drug group is Talampicillin.
KEGG drug group DG00529

## Members
D08557  Talampicillin (INN)
D02201  Talampicillin hydrochloride (JP19/USAN)

## Comment
ATC code: J01CA15
